Curated lipid reactions of one Rattus norvegicus enzyme (SwissLipids):

1. hexadecanoyl-CoA + sn-glycerol 3-phosphate => 1-hexadecanoyl-sn-glycero-3-phosphate + CoA (RHEA:35724)

This is Gpam (Glycerol-3-phosphate acyltransferase 1, mitochondrial, P97564), Rattus norvegicus.